Reaction: NADH + H+ + 2,4-Dimethyl-3-pentanone <-> NAD+ + 2,4-Dimethyl-3-pentanol (SABIO-RK)

Arabidopsis thaliana: With NAD(+) or NADP(+) as acceptor (EC 1.1.1), TRI (Q9ZW16). Source: Substrate flexibility and reaction specificity of tropinone reductase-like short-chain dehydrogenases (PMID 24583623).
  - NADH + H+ + 2,4-Dimethyl-3-pentanone => 2,4-Dimethyl-3-pentanol + NAD+; recombinant; pH 5, 30 °C; kcat 0.02 ± 0.0006 s^-1, Km(2,4-Dimethyl-3-pentanone) 0.0003897 ± 6.78e-05 M, concentration(NADH) 0.0002 M, concentration(2,4-Dimethyl-3-pentanone) 1e-05 to 0.005 M, kcat/Km(2,4-Dimethyl-3-pentanone) 50 M^-1 s^-1